MNXR174647: Mg2+-ATPase

Reaction: H(+) (MNXM1) [side 1] + 24:0-18:2-PE (MNXM32635) [side 2] + ADP (MNXM40333) [side 1] + phosphate (MNXM9) [side 1] = 24:0-18:2-PE (MNXM32635) [side 1] + ATP (MNXM3) [side 1] + H2O (WATER) [side 1]
Mass and charge balanced. Transport between compartments.
Compounds:
- H(+) (MNXM1; mnx:PROTON), H, charge 1, SMILES [H+]
- 24:0-18:2-PE (MNXM32635; chebi:191353), C47H90NO8P, charge 0, SMILES CCCCC/C=C\C/C=C\CCCCCCCC(=O)O[C@H](COC(=O)CCCCCCCCCCCCCCCCCCCCCCC)COP(=O)([O-])OCC[NH3+]
- ADP (MNXM40333; chebi:456216), C10H12N5O10P2, charge -3, SMILES NC1=NC=NC2=C1N=CN2[C@@H]1O[C@H](COP(=O)([O-])OP(=O)([O-])[O-])[C@@H](O)[C@H]1O
- phosphate (MNXM9; chebi:43474), HO4P, charge -2, SMILES [H]OP(=O)([O-])[O-]
- ATP (MNXM3; chebi:30616), C10H12N5O13P3, charge -4, SMILES NC1=NC=NC2=C1N=CN2[C@@H]1O[C@H](COP(=O)([O-])OP(=O)([O-])OP(=O)([O-])[O-])[C@@H](O)[C@H]1O
- H2O (WATER; mnx:WATER), H2O, charge 0, SMILES [H]O[H]
EC numbers: 3.6.3.1 (Transferred entry: 7.6.2.1)

The same reaction in each source database:
- ModelSEED rxn18320 (Mg2+-ATPase; 3.6.3.1-RXN.ce.metaexp.CPD-8392_CPD-8392; ATP phosphohydrolase (phospholipid-flipping); aminophospholipid-transporting ATPase; flippase; phospholipid-translocating ATPase): H2O [inside] + ATP [inside] + 1-24:0-2-18:2-phosphatidylethanolamine [inside] = ADP [inside] + Phosphate [inside] + H+ [inside] + 1-24:0-2-18:2-phosphatidylethanolamine [outside]
